Schematic depiction of selected core elements of the unfolded protein response (UPR), featuring the components measured herein (; ; ; )
CHEMICAL STRESS INDUCES THE UNFOLDED PROTEIN RESPONSE IN OLFACTORY SENSORY NEURONS. Neeraja Sammeta, et al. J Comp Neurol. ;518(10):1825-1836. PMC2918880, F1

Schematic depiction of selected core elements of the unfolded protein response (UPR), featuring the components measured herein (; ; ; ). Accumulation of unfolded proteins in the ER lumen competitively reduces BiP binding to PERK, IRE1a, and ATF6, releasing them to carry out their cytoplasmic and nuclear activities. PERK phosphorylates several substrates, including NRF2 and EIF2a. The latter event decreases translation of most mRNAs, but also increases translation of a few others, such as the transcription factor Atf4 (not depicted). IRE1a dimerizes, activating its endoribonuclease activity and thereby reducing Xbp1 mRNA into a transcript that encodes an active bZIP transcription factor. ATF6 translocates to the Golgi apparatus where the action of two proteases (S1P and S2P) release a bZIP transcription factor domain. The increased availability of these transcriptional regulators alters expression of many genes, including the core elements of the URP pathway itself, molecular chaperones, proteins involved in the degradation of ER proteins, antioxidant proteins, metabolic enzymes, regulators of the cell cycle, and survival/apoptotic factors.

Possible Homo sapiens genes, matched automatically to the figure's text: ATF6, EIF2A, XBP1, BCL2
